Pathway: glycine biosynthesis
Organism: Brucella suis (strain ATCC 23445 / NCTC 10510)

Class: Amino-acid biosynthesis

Sub-pathway: glycine from L-serine
Step 1 of 1: Serine hydroxymethyltransferase, gene glyA (BSUIS_A0799), UniProt B0CL90, EC 2.1.2.1
  (6R)-5,10-methylene-5,6,7,8-tetrahydrofolate + glycine + H2O = (6S)-5,6,7,8-tetrahydrofolate + L-serine [RHEA:15481]
  Cofactors: pyridoxal 5'-phosphate
  Location: Cytoplasm
  Function: Catalyzes the reversible interconversion of serine and glycine with tetrahydrofolate (THF) serving as the one-carbon carrier. This reaction serves as the major source of one-carbon groups required for the biosynthesis of purines, thymidylate, methionine, and other important biomolecules. Also exhibits THF-independent aldolase activity toward beta-hydroxyamino acids, producing glycine and aldehydes, via a retro-aldol mechanism.
  Evidence for the pathway: by sequence model
